Organism: Burkholderia orbicola (strain MC0-3)

Sub-pathway: isopentenyl diphosphate from 1-deoxy-D-xylulose 5-phosphate
Step 1 of 6: 1-deoxy-D-xylulose 5-phosphate reductoisomerase, gene dxr (Bcenmc03_2033), UniProt B1JUE4, EC 1.1.1.267
  1-deoxy-D-xylulose 5-phosphate + NADPH + H(+) => 2-C-methyl-D-erythritol 4-phosphate + NADP(+) [RHEA:13717]
  Cofactors: Mg(2+), Mn(2+)
  Function: Catalyzes the NADPH-dependent rearrangement and reduction of 1-deoxy-D-xylulose-5-phosphate (DXP) to 2-C-methyl-D-erythritol 4-phosphate (MEP).
  Evidence for the pathway: by sequence model
Step 3 of 6: 4-diphosphocytidyl-2-C-methyl-D-erythritol kinase, gene ispE (Bcenmc03_2812), UniProt B1JYP8, EC 2.7.1.148
  4-CDP-2-C-methyl-D-erythritol + ATP = 4-CDP-2-C-methyl-D-erythritol 2-phosphate + ADP + H(+) [RHEA:18437]
  Evidence for the pathway: by sequence model
Step 4 of 6: 2-C-methyl-D-erythritol 2,4-cyclodiphosphate synthase, gene ispF (Bcenmc03_1966), UniProt B1JTX0, EC 4.6.1.12
  4-CDP-2-C-methyl-D-erythritol 2-phosphate = 2-C-methyl-D-erythritol 2,4-cyclic diphosphate + CMP [RHEA:23864]
  Cofactors: a divalent metal cation
  Function: Involved in the biosynthesis of isopentenyl diphosphate (IPP) and dimethylallyl diphosphate (DMAPP), two major building blocks of isoprenoid compounds. Catalyzes the conversion of 4-diphosphocytidyl-2-C-methyl-D-erythritol 2-phosphate (CDP-ME2P) to 2-C-methyl-D-erythritol 2,4-cyclodiphosphate (ME-CPP) with a corresponding release of cytidine 5-monophosphate (CMP).
  Evidence for the pathway: by sequence model

Pathway: isopentenyl diphosphate biosynthesis via DXP pathway (isoprenoid biosynthesis) in Burkholderia orbicola (strain MC0-3).
